Organism: Methanocaldococcus jannaschii (strain ATCC 43067 / DSM 2661 / JAL-1 / JCM 10045 / NBRC 100440) (Methanococcus jannaschii)

Sub-pathway: AMP from IMP
Step 1 of 2: Adenylosuccinate synthetase, gene purA (MJ0561), UniProt Q57981, EC 6.3.4.4
  IMP + L-aspartate + GTP = N(6)-(1,2-dicarboxyethyl)-AMP + GDP + phosphate + 2 H(+) [RHEA:15753]
  Cofactors: Mg(2+)
  Location: Cytoplasm
  Function: Plays an important role in the de novo pathway of purine nucleotide biosynthesis. Catalyzes the first committed step in the biosynthesis of AMP from IMP.
  Evidence for the pathway: by sequence model
Step 2 of 2: Adenylosuccinate lyase, gene purB (MJ0929), UniProt Q58339, EC 4.3.2.2
  N(6)-(1,2-dicarboxyethyl)-AMP => fumarate + AMP [RHEA:16853]
  (2S)-2-[5-amino-1-(5-phospho-beta-D-ribosyl)imidazole-4-carboxamido]succinate => 5-amino-1-(5-phospho-beta-D-ribosyl)imidazole-4-carboxamide + fumarate [RHEA:23920]
  Function: Catalyzes two reactions in de novo purine nucleotide biosynthesis. Catalyzes the breakdown of 5-aminoimidazole- (N-succinylocarboxamide) ribotide (SAICAR or 2-[5-amino-1-(5-phospho-beta-D-ribosyl)imidazole-4-carboxamido]succinate) to 5-aminoimidazole-4-carboxamide ribotide (AICAR or 5-amino-1-(5-phospho-beta-D-ribosyl)imidazole-4-carboxamide) and fumarate, and of adenylosuccinate (ADS or N(6)-(1,2-dicarboxyethyl)-AMP) to adenosine monophosphate (AMP) and fumarate.

Pathway: AMP biosynthesis via de novo pathway (purine metabolism) in Methanocaldococcus jannaschii (strain ATCC 43067 / DSM 2661 / JAL-1 / JCM 10045 / NBRC 100440) (Methanococcus jannaschii).
